Alcam
Organism: Mus musculus
Protein name: CD166 antigen

Receptors in cell-cell communication lists:
1. Cd6 (T-cell differentiation antigen CD6): listed by Baccin 2020, ConnectomeDB2025, LIANA mouse consensus, NicheNet v1; inferred from the human pair; membrane ligand; curators' verdict: correct; PMID 16352806, 24496453
2. Chl1 (Neural cell adhesion molecule L1-like protein): listed by ConnectomeDB2025, LIANA mouse consensus; PMID 31300520
3. L1cam (Neural cell adhesion molecule L1): listed by Baccin 2020, ConnectomeDB2025; membrane ligand; curators' verdict: correct; PMID 31300520, 22983139
4. Nrp1 (Neuropilin-1): listed by ConnectomeDB2025, LIANA mouse consensus; PMID 31300520
5. Alcam (CD166 antigen): listed by ConnectomeDB2025; inferred from the human pair; PMID 15048703, 23052204
6. Egfr (Epidermal growth factor receptor): listed by NicheNet v1; predicted
7. Ntrk1 (High affinity nerve growth factor receptor): listed by NicheNet v1; predicted